Sphingolipid metabolism in an organism that the file does not name
Subsystem of OptFlux repository model iAL1006, a genome-scale metabolic model of an organism that the file does not name. It holds 32 reactions and 11 genes.

1. serine C-palmitoyltransferase, EC 2.3.1.50
   stearoyl-CoA_C39H70N7O17P3S + L-serine_C3H7NO3 -> 3-dehydrosphinganine (C20)_C20H41NO2 + coenzyme A_C21H36N7O16P3S + CO2_CO2  (cytosol)
   Genes: Pc13g10800 or Pc22g04090

2. sphinganine:NADP+ 3-oxidoreductase, EC 1.1.1.102
   3-dehydrosphinganine (C20)_C20H41NO2 + NADPH_C21H30N7O17P3 -> sphinganine (C20)_C20H43NO2 + NADP(+)_C21H28N7O17P3  (cytosol)
   Genes: Pc13g08860

3. sphingosine hydroxylase/ syringomycin response protein 2, EC 1.-.-.-
   sphinganine (C20)_C20H43NO2 + O2_O2 + NADPH_C21H30N7O17P3 -> NADP(+)_C21H28N7O17P3 + phytosphingosine (C20)_C20H43NO3  (cytosol)
   Genes: Pc21g23490

4. ceramide synthase, EC 2.3.1.24
   stearoyl-CoA_C39H70N7O17P3S + phytosphingosine (C20)_C20H43NO3 -> coenzyme A_C21H36N7O16P3S + cerebrin 1 (comp. C)_C38H77NO4  (cytosol)
   Genes: Pc21g19760 or Pc22g17110

5. artificial reaction
   0.25 cerebrin 1 (comp. A)_C36H73NO4 + 0.25 cerebrin 1 (comp. B)_C36H71NO4 + 0.25 cerebrin 1 (comp. C)_C38H77NO4 + 0.25 cerebrin 1 (comp. D)_C38H75NO4 -> cerebrin 1_C37H74NO4  (cytosol)

6. ceramide synthase, EC 2.3.1.24
   octadecenoyl-CoA_C39H68N7O17P3S + phytosphingosine (C20)_C20H43NO3 -> coenzyme A_C21H36N7O16P3S + cerebrin 1 (comp. D)_C38H75NO4  (cytosol)
   Genes: Pc21g19760 or Pc22g17110

7. ceramide synthase, EC 2.3.1.24
   stearoyl-CoA_C39H70N7O17P3S + sphinganine (C20)_C20H43NO2 -> coenzyme A_C21H36N7O16P3S + cerebrin 2 (comp. C)_C38H77NO3  (cytosol)
   Genes: Pc21g19760 or Pc22g17110

8. artificial reaction
   0.25 cerebrin 2 (comp. A)_C36H73NO3 + 0.25 cerebrin 2 (comp. C)_C38H77NO3 + 0.25 cerebrin 2 (comp. B)_C36H71NO3 + 0.25 cerebrin 2 (comp. D)_C38H75NO3 -> cerebrin 2_C37H74NO3  (cytosol)

9. IPC synthase, mannosyl diphosphorylinositol ceramide synthase, EC 2.-.-.-
   cerebrin 2_C37H74NO3 + 1-phosphatidyl-1D-myo-inositols_C11H17O13PR2 -> inositol phosphorylceramide_C48H89NO15PR2  (cytosol)
   Genes: Pc12g15520

10. mannosylinositol phosphorylceramide (MIPC) synthase
   inositol phosphorylceramide_C48H89NO15PR2 + GDP-mannose_C16H25N5O16P2 -> GDP_C10H15N5O11P2 + mannose-inositol-P-ceramide_C56H101NO21PR2  (cytosol)
   Genes: Pc12g06590 and Pc20g11710

11. mannosylinositol phosphorylceramide (MIPC) synthase
   GDP-mannose_C16H25N5O16P2 + mannose-inositol-P-ceramide_C56H101NO21PR2 -> GDP_C10H15N5O11P2 + di-mannosyl-inositol-P-ceramide_C62H113NO27PR2  (cytosol)
   Genes: Pc12g06590 and Pc20g11710

12. galactosyltransferase, EC 2.4.1.-
   UDP-D-galactose_C15H24N2O17P2 + di-mannosyl-inositol-P-ceramide_C62H113NO27PR2 -> galactosyl-dimannosyl-inositol-P-ceramide_C68H125NO33PR2 + UDP_C9H14N2O12P2  (cytosol)
   Genes: Pc20g07350

13. galactosyltransferase, EC 2.4.1.-
   galactosyl-dimannosyl-inositol-P-ceramide_C68H125NO33PR2 + UDP-D-galactose_C15H24N2O17P2 -> digalactosyl-dimannosyl-inositol-P-ceramide_C74H137NO39PR2 + UDP_C9H14N2O12P2  (cytosol)
   Genes: Pc20g07350

14. galactosyltransferase, EC 2.4.1.-
   digalactosyl-dimannosyl-inositol-P-ceramide_C74H137NO39PR2 + UDP-D-galactose_C15H24N2O17P2 -> trigalactosyldimannosylinositol-P-ceramide_C68H125NO33PR2 + UDP_C9H14N2O12P2  (cytosol)
   Genes: Pc20g07350

15. ceramide synthase, EC 2.3.1.24
   sphinganine (C20)_C20H43NO2 + octadecenoyl-CoA_C39H68N7O17P3S -> coenzyme A_C21H36N7O16P3S + cerebrin 2 (comp. D)_C38H75NO3  (cytosol)
   Genes: Pc21g19760 or Pc22g17110

16. serine C-palmitoyltransferase, EC 2.3.1.50
   L-serine_C3H7NO3 + heptadecenoyl-CoA_C38H66N7O17P3S -> coenzyme A_C21H36N7O16P3S + 3-dehydrosphinganine (C19:1)_C19H37NO2 + CO2_CO2  (cytosol)
   Genes: Pc13g10800 or Pc22g04090

17. sphinganine:NADP+ 3-oxidoreductase, EC 1.1.1.102
   NADPH_C21H30N7O17P3 + 3-dehydrosphinganine (C19:1)_C19H37NO2 -> NADP(+)_C21H28N7O17P3 + sphinganine (C19:1)_C19H39NO2  (cytosol)
   Genes: Pc13g08860

18. ceramide synthase, EC 2.3.1.24
   stearoyl-CoA_C39H70N7O17P3S + sphinganine (C19:1)_C19H39NO2 -> cerebroside 1 + coenzyme A_C21H36N7O16P3S  (cytosol)
   Genes: Pc21g19760 or Pc22g17110

19. 2-hydroxyacylsphingosine 1-beta-glucosyltransferase, EC 2.4.1.80
   cerebroside 1 + UDP-glucose_C15H24N2O17P2 -> glucocerebroside 1_C48H97NO15 + UDP_C9H14N2O12P2  (cytosol)
   Genes: Pc22g14340

20. ceramide synthase, EC 2.3.1.24
   octadecenoyl-CoA_C39H68N7O17P3S + sphinganine (C19:1)_C19H39NO2 -> cerebroside 2 + coenzyme A_C21H36N7O16P3S  (cytosol)
   Genes: Pc21g19760 or Pc22g17110

21. 2-hydroxyacylsphingosine 1-beta-glucosyltransferase, EC 2.4.1.80
   UDP-glucose_C15H24N2O17P2 + cerebroside 2 -> UDP_C9H14N2O12P2 + glucocerebroside 2_C48H95NO15  (cytosol)
   Genes: Pc22g14340

22. palmitoyl-CoA:L-serine C-palmitoyltransferase (decarboxylating), EC 2.3.1.50
   L-serine_C3H7NO3 + palmitoyl-CoA_C37H66N7O17P3S -> 3-dehydrosphinganine (C18)_C18H37NO2 + coenzyme A_C21H36N7O16P3S + CO2_CO2  (cytosol)
   Genes: Pc13g10800 or Pc22g04090

23. sphinganine:NADP+ 3-oxidoreductase, EC 1.1.1.102
   3-dehydrosphinganine (C18)_C18H37NO2 + NADPH_C21H30N7O17P3 -> sphinganine (C18)_C18H39NO2 + NADP(+)_C21H28N7O17P3  (cytosol)
   Genes: Pc13g08860

24. sphingosine hydroxylase/ syringomycin response protein 2, EC 1.-.-.-
   sphinganine (C18)_C18H39NO2 + O2_O2 + NADPH_C21H30N7O17P3 -> NADP(+)_C21H28N7O17P3 + phytosphingosine (C18)_C18H39NO3  (cytosol)
   Genes: Pc21g23490

25. ceramide synthase, EC 2.3.1.24
   stearoyl-CoA_C39H70N7O17P3S + phytosphingosine (C18)_C18H39NO3 -> coenzyme A_C21H36N7O16P3S + cerebrin 1 (comp. A)_C36H73NO4  (cytosol)
   Genes: Pc21g19760 or Pc22g17110

26. ceramide synthase, EC 2.3.1.24
   octadecenoyl-CoA_C39H68N7O17P3S + phytosphingosine (C18)_C18H39NO3 -> coenzyme A_C21H36N7O16P3S + cerebrin 1 (comp. B)_C36H71NO4  (cytosol)
   Genes: Pc21g19760 or Pc22g17110

27. ceramide synthase, EC 2.3.1.24
   sphinganine (C18)_C18H39NO2 + stearoyl-CoA_C39H70N7O17P3S -> cerebrin 2 (comp. A)_C36H73NO3 + coenzyme A_C21H36N7O16P3S  (cytosol)
   Genes: Pc21g19760 or Pc22g17110

28. 2-hydroxyacylsphingosine 1-beta-galactosyltransferase, EC 2.4.1.45
   UDP-D-galactose_C15H24N2O17P2 + cerebrin 2 (comp. A)_C36H73NO3 -> galactosylceramide (comp. A)_C42H85NO9 + UDP_C9H14N2O12P2  (cytosol)

29. artifical reaction
   0.5 galactosylceramide (comp. A)_C42H85NO9 + 0.5 galactosylceramide (comp. B)_C42H83NO9 -> galactosylceramides_C42H84NO9  (cytosol)

30. ceramide synthase, EC 2.3.1.24
   sphinganine (C18)_C18H39NO2 + octadecenoyl-CoA_C39H68N7O17P3S -> coenzyme A_C21H36N7O16P3S + cerebrin 2 (comp. B)_C36H71NO3  (cytosol)
   Genes: Pc21g19760 or Pc22g17110

31. 2-hydroxyacylsphingosine 1-beta-galactosyltransferase, EC 2.4.1.45
   UDP-D-galactose_C15H24N2O17P2 + cerebrin 2 (comp. B)_C36H71NO3 -> UDP_C9H14N2O12P2 + galactosylceramide (comp. B)_C42H83NO9  (cytosol)

32. CDP-diacylglycerol:myo-inositol 3-phosphatidyltransferase, EC 2.7.8.11
   CDP-diacylglycerols_C14H19N3O15P2R2 + myo-inositol_C6H12O6 -> CMP_C9H14N3O8P + 1-phosphatidyl-1D-myo-inositols_C11H17O13PR2  (cytosol)

Genes: Pc21g19760, Pc22g17110, Pc13g08860, Pc21g23490, Pc13g10800, Pc22g04090, Pc20g07350, Pc12g06590, Pc20g11710, Pc22g14340, Pc12g15520